Pathway figure: Schematic diagram illustrating second messenger pathways possibly involved in regulating pigment granule movement in RPE and entry points for muscarinic regulation
Paper: Activation of muscarinic acetylcholine receptors elicits pigment granule dispersion in retinal pigment epithelium isolated from bluegill. Alfredo González, et al. BMC Neurosci. 2004;5:23-23. PMC499547, Figure 4
Candidate Homo sapiens genes, from OCR of the figure and alias matching: PRKAR1B, PRKACA, PDE7B, PDE11A, PDE1A, PRKACB, PRKACG, PRKAR1A, PDE8B, PRKAR2A, PDE9A, PDE1B, PLCZ1, PLCD1, PLCG1, PLCG2, PDE6B, PDE4A, PDE4B, PDE4C, PLCD4, PRKAR2B, PDE10A, PDE8A, PDE7A, PLCB1, PLCE1, PDE2A, PDE3A, PDE3B, OAT, PDE1C, PDE6A, PLCD3, PLCB4, PLCB2, PLCB3, PDE6C, PDE4D

Caption: Schematic diagram illustrating second messenger pathways possibly involved in regulating pigment granule movement in RPE and entry points for muscarinic regulation. Most evidence suggests a central role for cAMP-dependent phosphorylation events in the induction of pigment granule aggregation in retinal pigment epithelium. Shown in black boxes in this schematic diagram are players in this pathway that have been manipulated experimentally in RPE isolated from bluegill, green sunfish or both. Pathways shown in red indicate possible regulatory inputs from muscarinic receptor activation (see text for a more extensive explanation as well as references). Abbreviations used are as follows (listed alphabetically): 5'-AMP, 5'-adenosine monophosphate; Ca2+, calcium; Ca-CaM, calcium-calmodulin complex; cAMPi, intracellular cyclic adenosine monophosphate; cAMPo, extracellular cyclic adenosine monosphosphate; FSK, forskolin; Gi, inhibitory GTP-binding protein; GSF, green sunfish (indicating that this experimental manipulation was only performed on RPE isolated from green sunfish); IBMX, isobutylmethylxanthine (a phosphodiesterase inhibitor); IP3, inositol trisphosphate; Meven, muscarinic acetylcholine receptor subtype 2 or 4; Modd, muscarinic acetylcholine receptor subtype 1, 3, or 5; OAT, organic anion transporter; PDE, phosphodiesterase; PKI5–24amide, cAMP-dependent protein kinase inhibitory peptide (amino acids 5–24) with an amide adduct; PLC, phospholipase C; Protein-P, a phosphoprotein; arrows terminating in diamonds signify inhibitory effects; arrows terminating in triangles or barbs signify stimulatory effects.
